(Glc)2 (GlcNAc)1 (Man)9
KEGG glycan G01091

Properties
  Mass: 2004.8
  Composition: (Glc)2 (GlcNAc)1 (Man)9
